bZIP transcription factor complex, CEBPA-CEBPA
Organism: Homo sapiens
Complex Portal accession: CPX-71
Also called: C/EBPalpha complex
Assembly: Homodimer

Transcription factor complex which binds to a specific DNA consensus sequence to regulate transcription. The DNA recognition sequence depends on the composition of the bZIP dimer with the complex either binding to the preferred region of one of the partners or to a novel bZIP cognate site. This complex regulates the expression of genes involved in immune and inflammatory responses, binding to the regulatory regions of several acute-phase and cytokines genes and probably playing a role in the regulation of acute-phase reaction, inflammation and hemopoiesis.

Properties: Dimerization is mediated by the basic leucine-zipper (bZIP) 60-80 amino acid domain, consisting of a highly conserved DNA binding basic region and a more diversified leucine zipper dimerization region. The latter domain adopts an alpha helical structure where leucine, or leucine-like, side chains line up on the same side of the helix and interact with the alpha helix of the leucine zipper of the other family member to enable dimer formation. DNA binding specificity appears to be linked to low-affinity binding sites which guide transcription factors to their cognate target sites.

Gene Ontology: DNA-binding transcription activator activity, RNA polymerase II-specific (GO:0001228); positive regulation of transcription by RNA polymerase II (GO:0045944); nucleus (GO:0005634); C/EBP complex (GO:1990647); RNA polymerase II transcription regulatory region sequence-specific DNA binding (GO:0000977)

Components:
- CEBPA (CCAAT/enhancer-binding protein alpha, UniProt P49715), 2 copies

Disease: Sporatic mutations of CEBPA can cause acute myeloid leukemia.
Evidence: physical interaction evidence used in manual assertion (ECO:0000353); intact:EBI-10890698
References: PMID 8657121, PMID 23850759, PMID 28186491, PMID 23661758